indol-3-yl sulfate (cpd33186) in ModelSEED biochemistry

formula C8H6NO4S, charge -1, mass 212.2; SMILES O=S(=O)([O-])Oc1c[nH]c2ccccc12; InChIKey BXFFHSIDQOFMLE-UHFFFAOYSA-M

Synonyms: 1H-indol-3-yl sulfate; indoxyl sulfate

MetaCyc CPD-16817; ChEBI 144643

Formed in:
- 3-phosphoadenylylsulfate + Indoxyl <=> Adenosine 3-5-bisphosphate + H+ + indol-3-yl sulfate (rxn48046)
- H2O [inside] + ATP [inside] + indol-3-yl sulfate [inside] => ADP [inside] + Phosphate [inside] + H+ [inside] + indol-3-yl sulfate [outside] (rxn55031)
Consumed in:
- H2O2 + H+ + HBr + indol-3-yl sulfate => 2 H2O + 6-bromoindoxyl sulfate (rxn60557)